YNCL0049C (SGD:S000006652)
GO-CAM causal activity model. Organism: Saccharomyces cerevisiae S288C.

Annotated activities:
- YNCL0049C acts in regulation of translation in response to stress [direct assay: PMID 27609601]
- YNCL0049C acts in translational elongation [curator inference: PMID 9023104]
- YNCL0049C has ribosome binding [direct assay: PMID 27609601]
- YNCL0049C has translation repressor activity [direct assay: PMID 27609601]
- YNCL0049C has triplet codon-amino acid adaptor activity [match to sequence model: PMID 9023104]
Other statements:
- YNCL0049C (located in cytosol) [curator inference: PMID 9023104]